PKP2 (plakophilin 2)
Signalling relations curated in SPIKE. Organism: Homo sapiens.

Upstream: ATM regulates (effect not stated) PKP2 by phosphorylation [Matsuoka 2007, PMID 17525332]
Interacts with: EGFR (Y2H) [PMID 17145710]; SFN [PMID 15778465]; MARK3 [PMID 12941695]; SMAD9 (Y2H) [PMID 15231748]